Pathway: LPS lipid A biosynthesis
Organism: Rhodococcus jostii (strain RHA1)

Class: Bacterial outer membrane biogenesis

Member: Bifunctional protein GlmU, gene glmU (RHA1_ro05724), UniProt Q0S4N3, EC 2.7.7.23, 2.3.1.157
  alpha-D-glucosamine 1-phosphate + acetyl-CoA = N-acetyl-alpha-D-glucosamine 1-phosphate + CoA + H(+) [RHEA:13725]
  N-acetyl-alpha-D-glucosamine 1-phosphate + UTP + H(+) = UDP-N-acetyl-alpha-D-glucosamine + diphosphate [RHEA:13509]
  Cofactors: Mg(2+)
  Location: Cytoplasm
  Evidence for the pathway: by sequence model
